3-methoxy-4-hydroxyphenylpyruvate (cpd23098) in ModelSEED biochemistry

formula C10H9O5, charge -1, mass 210.0; SMILES COc1cc(CC(=O)C(=O)[O-])ccc1O; InChIKey YGQHQTMRZPHIBB-UHFFFAOYSA-M

Synonyms: 4-hydroxy-3-methoxyphenylpyruvic acid; vanilpyruvate; vanilpyruvic acid

MetaCyc CPD-11830

Formed in:
- 2-Oxoglutarate + 3-O-methyldopa <=> L-Glutamate + 3-methoxy-4-hydroxyphenylpyruvate (rxn21169)
- Homovanillate => 3-methoxy-4-hydroxyphenylpyruvate (rxn21175)
Consumed in:
- NADH + H+ + 3-methoxy-4-hydroxyphenylpyruvate <=> NAD + 3-methoxy-4-hydroxyphenyllactate (rxn21170)